Nitrofurazone
Phasianidae, Comparative Toxicogenomics Database, MeSH D009583

Nitrofurazone results in decreased expression of protein:
- LHB (PMID 3126094)

Nitrofurazone results in increased expression of protein:
- PRL (PMID 3126094)

Interactions in context:
- Nitrofurazone inhibits the reaction [GNRH1 protein results in increased secretion of LHB protein] (PMID 3126094)
- Nitrofurazone inhibits the reaction [TRH protein results in increased secretion of PRL protein] (PMID 3126094)
